MNXR156800: L glycinylserine exchange

Reaction: L glycinylserine (MNXM1093071) [side 1] = L glycinylserine (MNXM1093071) [side 2]
Mass and charge balanced. Transport between compartments.
Compounds:
- L glycinylserine (MNXM1093071; biggM:glyser)

The same reaction in each source database:
- BiGG EX_glyser_e (L glycinylserine exchange): L glycinylserine [model boundary] = L glycinylserine [extracellular]
- BiGG GLYSERtex (L Glycinylserine transport via diffusion extracellular to periplasm): L glycinylserine [periplasm] = L glycinylserine [extracellular]
